Organism: Homo sapiens
Source: CORUM
Cell line: HEK293T cells
Purification: bioluminescence resonance energy transfer; coimmunoprecipitation
Reference: PMID 30481562

Subunits (2):
- HCRTR2 (hypocretin receptor 2): Orexin receptor type 2
- HTR1A (5-hydroxytryptamine receptor 1A): 5-hydroxytryptamine receptor 1A

Complex: HCRTR2-HTR1A complex
The cellular level of calcium was upregulated robustly in HEK293T cells co-transfected with 5-HT1AR and OX2R group after agonist treatment. The 5-HT1AR and OX2R heterodimer decreased the levels of phosphorylation of extracellular signal-regulated kinase (ERK) and cAMP-response element-binding protein (CREB) (PMID: 30481562).
Synonyms: OX2R-5-HT1AR complex
Functions: G protein-coupled receptor signaling pathway; serotonin receptor signaling pathway; neuropeptide signaling pathway; calcium ion homeostasis; regulation of ERK1 and ERK2 cascade
Disease: 5-hydroxytryptamine 1A receptor (5-HT1AR) and orexin receptor 2 (OX2R) are involved in the pathogenesis of neurological diseases such as depression with deficiency of hippocampus plasticity (PMID: 30481562).
